Organism: Saccharomyces cerevisiae S288C
EC: 2.7.1.17

Reactions catalysed
D-Xylulose + Adenosine triphosphate => Xylulose 5-phosphate + Adenosine diphosphate + Hydrogen Ion

Enzyme or complex: Xylulose kinase (XKS1, UniProt P42826)